Calcium ion homeostasis regulated by stc1l Drer
GO-CAM causal activity model. Organism: Danio rerio.

Activities:
1. activity of stc1l [PMID 33898465]
   is causally upstream of or within calcium ion homeostasis [PMID 33898465]
Other statements:
- calcium ion homeostasis
- molecular_function
- stc1l

Gene products: stc1l